ModelSEED biochemistry: compounds

O-(S-3-(2,4-dioxopentyl)-3,6,8,9-tetrahydroxy-1-oxo-1,2,3,4-tetrahydroanthracene-2-carboxylpantetheine-4'-phosphoryl)-L-serine residue (cpd38922): formula C34H42N3O16PR2S, charge 0; SMILES *[NH2+][C@@H](COP(=O)([O-])OCC(C)(C)[C@@H](O)C(=O)NCCC(=O)NCCSC(=O)C1C(=O)c2c(cc3cc(O)cc(O)c3c2O)CC1(O)CC(=O)CC(C)=O)C(*)=O; ChEBI 149687
O-(S-3-(2,4-dioxopentyl)-2,3,6,8,9-pentahydroxy-1-oxo-1,2,3,4-tetrahydroanthracene-2-carboxylpantetheine-4'-phosphoryl)-L-serine residue (cpd38923): formula C34H42N3O17PR2S, charge 0; SMILES *[NH2+][C@@H](COP(=O)([O-])OCC(C)(C)[C@@H](O)C(=O)NCCC(=O)NCCSC(=O)C1(O)C(=O)c2c(cc3cc(O)cc(O)c3c2O)CC1(O)CC(=O)CC(C)=O)C(*)=O; ChEBI 149688
an N-acyl-L-phenylalanine (cpd38924): formula C10H9NO3R, charge -1; SMILES *C(=O)N[C@@H](Cc1ccccc1)C(=O)[O-]; synonyms N-(fatty acyl)-L-phenylalaninate; ChEBI 149690; reaction: H2O + H+ + an N-acyl-L-phenylalanine <=> Carboxylic acid + L-Phenylalanine (rxn55606)
N-(5Z,8Z,11Z,14Z-eicosatetraenoyl)-L-serine (cpd38925): formula C23H36NO4, charge -1; SMILES CCCCC/C=C\C/C=C\C/C=C\C/C=C\CCCC(=O)N[C@@H](CO)C(=O)[O-]; InChIKey FQUVPTVNRMUOPO-UPQKDGGNSA-M; synonyms (2S)-3-hydroxy-2-[(5Z,8Z,11Z,14Z)-icosa-5,8,11,14-tetraenoylamino]propanoate; 20:4n6-L-Ser(1-); N-arachidonoyl-L-serine; N-arachidonoylserine; C20:4(5Z,8Z,11Z,14Z)-L-Ser(1-); N-(5Z,8Z,11Z,14Z-icosatetraenoyl)-L-serine(1-); N-arachidonoyl-L-serinate; arachidonoyl Ser; MetaCyc CPD-25781; ChEBI 149697; reaction: H2O + N-(5Z,8Z,11Z,14Z-eicosatetraenoyl)-L-serine <=> L-Serine + Arachidonate (rxn55607)
an N-(fatty acyl)-L-serine (cpd38926): formula C4H5NO4R, charge -1; SMILES *C(=O)N[C@@H](CO)C(=O)[O-]; synonyms N-(fatty acyl)-L-serinate; fatty acyl-L-Ser(1-); ChEBI 149698; reaction: H2O + H+ + an N-(fatty acyl)-L-serine <=> Carboxylic acid + L-Serine (rxn55608)
N-hexadecanoyl-L-phenylalanine (cpd38927): formula C25H40NO3, charge -1; SMILES CCCCCCCCCCCCCCCC(=O)N[C@@H](Cc1ccccc1)C(=O)[O-]; InChIKey BAHIJPSQSKWCJX-QHCPKHFHSA-M; synonyms N-palmitoyl Phe; N-palmitoyl-L-phenylalanine; N-palmitoylphenylalanine; C-16:0-L-Phe(1-); N-hexadecanoyl-L-phenylalaninate; palmitoyl Phe; MetaCyc CPD-25809; ChEBI 149699; reaction: H2O + N-hexadecanoyl-L-phenylalanine <=> L-Phenylalanine + Palmitate (rxn55609)
N-octadecanoyl-L-phenylalanine (cpd38928): formula C27H44NO3, charge -1; SMILES CCCCCCCCCCCCCCCCCC(=O)N[C@@H](Cc1ccccc1)C(=O)[O-]; InChIKey PHZQULSGYVCYNC-VWLOTQADSA-M; synonyms C18:0-L-Phe(1-); N-octadecanoyl-L-phenylalaninate; ChEBI 149700; reaction: H2O + N-octadecanoyl-L-phenylalanine <=> L-Phenylalanine + ocdca (rxn55610)
N-(4Z,7Z,10Z,13Z,16Z,19Z-docosahexaenoyl)-L-phenylalanine (cpd38929): formula C31H40NO3, charge -1; SMILES CC/C=C\C/C=C\C/C=C\C/C=C\C/C=C\C/C=C\CCC(=O)N[C@@H](Cc1ccccc1)C(=O)[O-]; InChIKey FUOZUQXXOVQAMJ-ZANAJQNJSA-M; synonyms C22:6(4Z,7Z,10Z,13Z,16Z,19Z)-L-Phe(1-); N-(4Z,7Z,10Z,13Z,16Z,19Z-docosahexaenoyl)-L-phenylalaninate; ChEBI 149701; reaction: H2O + N-(4Z,7Z,10Z,13Z,16Z,19Z-docosahexaenoyl)-L-phenylalanine <=> L-Phenylalanine + Docosahexaenoic acid (rxn55611)
deacetylpyripyropene E (cpd38934): formula C25H31NO4, charge 0; SMILES CC1(C)[C@@H](O)CC[C@]2(C)[C@H]3Cc4c(cc(-c5cccnc5)oc4=O)O[C@]3(C)CC[C@@H]12; InChIKey HOWVEDNNRUDLMG-XVFVLVJGSA-N; synonyms (3S,4aR,6aR,12aR,12bS)-3-hydroxy-4,4,6a,12b-tetramethyl-9-(pyridin-3-yl)-1,3,4,4a,5,6,6a,12,12a,12b-decahydro-2H,11H-benzo[f]pyrano[4,3-b]chromen-11-one; (3S,4aR,6aR,12aR,12bS)-3-hydroxy-4,4,6a,12b-tetramethyl-9-(pyridin-3-yl)-1,3,4,4a,5,6,6a,12,12a,12b-decahydro-2H,11H-naphtho[2,1-b]pyrano[3,4-e]pyran-11-one; deacetyl-pyripyropene E; ChEBI 149710; reaction: H+ + 2-oxo-3-[(8S)-epoxy-(2E,6E)-farnesyl]-6-(pyridin-3-yl)-2H-pyran-4-olate => deacetylpyripyropene E (rxn55664)
an alpha-Neu5Ac-(2->3)-beta-D-Gal-(1->3)-[alpha-Neu5Ac-(2->6)]-D-GlcNAc-R (cpd38937): formula C36H56N3O27R, charge -2; SMILES *OC1O[C@H](CO[C@]2(C(=O)[O-])C[C@H](O)[C@@H](NC(C)=O)[C@H]([C@H](O)[C@H](O)CO)O2)[C@@H](O)[C@H](O[C@@H]2O[C@H](CO)[C@H](O)[C@H](O[C@]3(C(=O)[O-])C[C@H](O)[C@@H](NC(C)=O)[C@H]([C@H](O)[C@H](O)CO)O3)[C@H]2O)[C@H]1NC(C)=O; synonyms alpha-Neup5Ac-(2->3)-beta-D-Galp-(1->3)-[alpha-Neup5Ac-(2->6)]-D-GlcpNAc-R; ChEBI 149714; reaction: CMP-N-acetylneuraminate + an alpha-Neu5Ac-(2->3)-beta-D-Gal-(1->3)-D-GlcNAc derivative <=> CMP + H+ + an alpha-Neu5Ac-(2->3)-beta-D-Gal-(1->3)-[alpha-Neu5Ac-(2->6)]-D-GlcNAc-R (rxn53591)
thioglycine residue (cpd38938): formula C2H4NR2S, charge 1; SMILES *[NH2+]CC(*)=S; synonyms a [methyl-coenzyme M reductase]-thioglycine; MetaCyc Methyl-Coenzyme-M-Reductase-Thioglycines; ChEBI 149715; reaction: ATP + H2S + Formate-acetyltransferase-glycine <=> ADP + Phosphate + thioglycine residue (rxn59671)
alpha-Neu5Ac-(2->3)-beta-D-Gal-(1->3)-[alpha-Neu5Ac-(2->6)]-beta-D-GlcNAc-(1->3)-beta-D-Gal-(1->4)-D-Glc (cpd38939): formula C48H77N3O37, charge -2; SMILES CC(=O)N[C@H]1[C@H](O[C@H]2[C@@H](O)[C@@H](CO)O[C@@H](O[C@H]3[C@H](O)[C@@H](O)C(O)O[C@@H]3CO)[C@@H]2O)O[C@H](CO[C@]2(C(=O)[O-])C[C@H](O)[C@@H](NC(C)=O)[C@H]([C@H](O)[C@H](O)CO)O2)[C@@H](O)[C@@H]1O[C@@H]1O[C@H](CO)[C@H](O)[C@H](O[C@]2(C(=O)[O-])C[C@H](O)[C@@H](NC(C)=O)[C@H]([C@H](O)[C@H](O)CO)O2)[C@H]1O; InChIKey FCIROHDMPFOSFG-LAVSNGQLSA-L; synonyms N-acetyl-alpha-neuraminosyl-(2->3)-beta-D-galactosyl-(1->3)-[N-acetyl-alpha-neuraminosyl-(2->6)]-N-acetyl-beta-D-glucosamine-(1->3)-beta-D-galactose-(1->4)-D-glucose; ChEBI 149717; reaction: CMP-N-acetylneuraminate + alpha-Neu5Ac-(2->3)-beta-D-Gal-(1->3)-beta-D-GlcNAc-(1->3)-beta-D-Gal-(1->4)-D-Glc <=> CMP + H+ + alpha-Neu5Ac-(2->3)-beta-D-Gal-(1->3)-[alpha-Neu5Ac-(2->6)]-beta-D-GlcNAc-(1->3)-beta-D-Gal-(1->4)-D-Glc (rxn55616)
N-(9Z-octadecenoyl)-L-asparagine (cpd38940): formula C22H39N2O4, charge -1; SMILES CCCCCCCC/C=C\CCCCCCCC(=O)N[C@@H](CC(N)=O)C(=O)[O-]; InChIKey MZSJQKKCFOSWBW-VJIACCKLSA-M; synonyms N-oleoyl Asn; N-oleoyl-L-asparagine; N-oleoylasparagine; C18:1(9Z)-L-Asp(1-); N-(9Z-octadecenoyl)-L-asparaginate; oleoyl Asn; MetaCyc CPD-25785; ChEBI 149730; reaction: H2O + N-(9Z-octadecenoyl)-L-asparagine <=> L-Asparagine + Oleate (rxn55612)
N-(9Z-octadecenoyl)-L-lysine (cpd38941): formula C24H46N2O3, charge 0; SMILES CCCCCCCC/C=C\CCCCCCCC(=O)N[C@@H](CCCC[NH3+])C(=O)[O-]; InChIKey JJUHWJQHBPFMJW-DYYZXQNHSA-N; synonyms N-oleoyl Lys; N-oleoyl-L-lysine; N-oleoyllysine; C18:1(9Z)-L-Lys; oleoyl Lys; MetaCyc CPD-25790; ChEBI 149731; reaction: H2O + N-(9Z-octadecenoyl)-L-lysine <=> L-Lysine + Oleate (rxn55626)
N-(9Z-octadecenoyl)-L-methionine (cpd38942): formula C23H42NO3S, charge -1; SMILES CCCCCCCC/C=C\CCCCCCCC(=O)N[C@@H](CCSC)C(=O)[O-]; InChIKey ATFITIQQSWCPIQ-XPTLAUCJSA-M; synonyms N-oleoyl Met; N-oleoyl-L-methionine; N-oleoylmethionine; C18:1(9Z)-L-Met(1-); N-(9Z-octadecenoyl)-L-methioninate; oleoyl Met; MetaCyc CPD-25791; ChEBI 149732; reaction: H2O + N-(9Z-octadecenoyl)-L-methionine <=> L-Methionine + Oleate (rxn55614)
N-(9Z-octadecenoyl)-L-tryptophan (cpd38943): formula C29H43N2O3, charge -1; SMILES CCCCCCCC/C=C\CCCCCCCC(=O)N[C@@H](Cc1c[nH]c2ccccc12)C(=O)[O-]; InChIKey XAKJNQLDKZLAKM-ZDQMOETHSA-M; synonyms N-oleoyl Trp; N-oleoyl-L-tryptophan; N-oleoyltryptophan; C18:1(9Z)-L-Trp(1-); N-(9Z-octadecenoyl)-L-tryptophanate; oleoyl Trp; MetaCyc CPD-25796; ChEBI 149733; reaction: H2O + N-(9Z-octadecenoyl)-L-tryptophan <=> L-Tryptophan + Oleate (rxn55622)
N-(9Z-octadecenoyl)-L-tyrosine (cpd38944): formula C27H42NO4, charge -1; SMILES CCCCCCCC/C=C\CCCCCCCC(=O)N[C@@H](Cc1ccc(O)cc1)C(=O)[O-]; InChIKey UOIBFJBJAWHQNM-JRUKXMRZSA-M; synonyms N-oleoyl Tyr; N-oleoyl-L-tyrosine; N-oleoyltyrosine; C18:1(9Z)-L-Tyr(1-); N-(9Z-octadecenoyl)-L-tyrosinate; oleoyl Tyr; MetaCyc CPD-25793; ChEBI 149734; reaction: H2O + N-(9Z-octadecenoyl)-L-tyrosine <=> L-Tyrosine + Oleate (rxn55624)
an N-(fatty acyl)-L-asparagine (cpd38945): formula C5H6N2O4R, charge -1; SMILES *C(=O)N[C@@H](CC(N)=O)C(=O)[O-]; synonyms N-(fatty acyl)-L-asparaginate; ChEBI 149735; reaction: H2O + H+ + an N-(fatty acyl)-L-asparagine <=> Carboxylic acid + L-Asparagine (rxn55613)
an N-(fatty acyl)-L-lysine (cpd38946): formula C7H13N2O3R, charge 0; SMILES *C(=O)N[C@@H](CCCC[NH3+])C(=O)[O-]; synonyms N-fatty-acyl-L-Lys; ChEBI 149736; reaction: H2O + H+ + an N-(fatty acyl)-L-lysine <=> L-Lysine + Carboxylic acid (rxn55627)
an N-(fatty acyl)-L-methionine (cpd38947): formula C6H9NO3RS, charge -1; SMILES *C(=O)N[C@@H](CCSC)C(=O)[O-]; synonyms N-(fatty acyl)-L-methioninate; N-fatty-acyl-L-Met(1-); ChEBI 149737; reaction: H2O + H+ + an N-(fatty acyl)-L-methionine <=> Carboxylic acid + L-Methionine (rxn55617)
an N-(fatty acyl)-L-tryptophan (cpd38948): formula C12H10N2O3R, charge -1; SMILES *C(=O)N[C@@H](Cc1c[nH]c2ccccc12)C(=O)[O-]; synonyms N-(fatty acyl)-L-tryptophanate; N-fatty acyl-L-Trp(1-); ChEBI 149738; reaction: H2O + H+ + an N-(fatty acyl)-L-tryptophan <=> Carboxylic acid + L-Tryptophan (rxn55623)
an N-(fatty acyl)-L-tyrosine (cpd38949): formula C10H9NO4R, charge -1; SMILES *C(=O)N[C@@H](Cc1ccc(O)cc1)C(=O)[O-]; synonyms N-(fatty acyl)-L-tyrosinate; N-fatty acyl-L-Tyr(1-); ChEBI 149739; reaction: H2O + H+ + an N-(fatty acyl)-L-tyrosine <=> Carboxylic acid + L-Tyrosine (rxn55625)
an N-(fatty acyl)-L-leucine (cpd38950): formula C7H11NO3R, charge -1; SMILES *C(=O)N[C@@H](CC(C)C)C(=O)[O-]; synonyms N-(fatty acyl)-L-leucinate; N-fatty acyl-L-Leu(1-); ChEBI 149740; reaction: H2O + H+ + an N-(fatty acyl)-L-leucine <=> Carboxylic acid + L-Leucine (rxn55628)
an N-(fatty acyl)-L-isoleucine (cpd38951): formula C7H11NO3R, charge -1; SMILES *C(=O)N[C@H](C(=O)[O-])[C@@H](C)CC; synonyms N-(fatty acyl)-L-isoleucinate; N-fatty-acyl-L-Ile(1-); ChEBI 149741; reaction: H2O + H+ + an N-(fatty acyl)-L-isoleucine <=> Carboxylic acid + L-Isoleucine (rxn55631)
alpha-Neu5Ac-(2->3)-beta-D-Gal-(1->3)-beta-D-GlcNAc-(1->3)-beta-D-Gal-(1->4)-D-Glc (cpd38952): formula C37H61N2O29, charge -1; SMILES CC(=O)N[C@H]1[C@H](O[C@H]2[C@@H](O)[C@@H](CO)O[C@@H](O[C@H]3[C@H](O)[C@@H](O)C(O)O[C@@H]3CO)[C@@H]2O)O[C@H](CO)[C@@H](O)[C@@H]1O[C@@H]1O[C@H](CO)[C@H](O)[C@H](O[C@]2(C(=O)[O-])C[C@H](O)[C@@H](NC(C)=O)[C@H]([C@H](O)[C@H](O)CO)O2)[C@H]1O; InChIKey IOAPDMZSLCJVCR-OYHBKBROSA-M; synonyms N-acetyl-alpha-neuraminosyl-(2->3)-beta-D-galactosyl-(1->3)-N-acetyl-beta-D-glucosamine-(1->3)-beta-D-galactose-(1->4)-D-glucose; ChEBI 149746; reaction: CMP-N-acetylneuraminate + alpha-Neu5Ac-(2->3)-beta-D-Gal-(1->3)-beta-D-GlcNAc-(1->3)-beta-D-Gal-(1->4)-D-Glc <=> CMP + H+ + alpha-Neu5Ac-(2->3)-beta-D-Gal-(1->3)-[alpha-Neu5Ac-(2->6)]-beta-D-GlcNAc-(1->3)-beta-D-Gal-(1->4)-D-Glc (rxn55616)
2-ethyl-L-serine (cpd38953): formula C5H11NO3, charge 0; SMILES CCC([NH3+])(CO)C(=O)[O-]; InChIKey BBDCDIPAXJTFJT-YFKPBYRVSA-N; synonyms alpha-ethyl-L-serine zwitterion; ChEBI 149760; reaction: 2-ethyl-L-serine <=> Formaldehyde + (S)-2-Aminobutanoate (rxn55620)
1-(10Z-heptadecenoyl)-2-(5Z,8Z,11Z,14Z-eicosatetraenoyl)-sn-glycero-3-phosphoethanolamine (cpd38955): formula C42H74NO8P, charge 0; SMILES CCCCC/C=C\C/C=C\C/C=C\C/C=C\CCCC(=O)O[C@H](COC(=O)CCCCCCCC/C=C\CCCCCC)COP(=O)([O-])OCC[NH3+]; InChIKey XLNIMUOAEAYAMC-SBGKTPPBSA-N; ChEBI 149769; reaction: Arachidonyl-CoA + 1-(10Z-heptadecenoyl)-sn-glycero-3-phosphoethanolamine <=> CoA + 1-(10Z-heptadecenoyl)-2-(5Z,8Z,11Z,14Z-eicosatetraenoyl)-sn-glycero-3-phosphoethanolamine (rxn55629)
1-(10Z-heptadecenoyl)-2-(9Z,12Z-octadecadienoyl)-sn-glycero-3-phosphoethanolamine (cpd38956): formula C40H74NO8P, charge 0; SMILES CCCCC/C=C\C/C=C\CCCCCCCC(=O)O[C@H](COC(=O)CCCCCCCC/C=C\CCCCCC)COP(=O)([O-])OCC[NH3+]; InChIKey QMZZFUUVJUZBAT-ZFKWIENVSA-N; ChEBI 149770; reaction: Linoleoyl-CoA + 1-(10Z-heptadecenoyl)-sn-glycero-3-phosphoethanolamine <=> CoA + 1-(10Z-heptadecenoyl)-2-(9Z,12Z-octadecadienoyl)-sn-glycero-3-phosphoethanolamine (rxn55635)
N-(9Z,12Z-octadecadienoyl)-glycine (cpd38957): formula C20H34NO3, charge -1; SMILES CCCCC/C=C\C/C=C\CCCCCCCC(=O)NCC(=O)[O-]; InChIKey YCRHZEHWEYAHCO-HZJYTTRNSA-M; synonyms C18:2(9Z,12Z)-Gly(1-); N-(9Z,12Z-octadecadienoyl)-glycinate; N-linoleoyl-glycine(1-); ChEBI 150011; reaction: Glycine + Linoleoyl-CoA <=> CoA + H+ + N-(9Z,12Z-octadecadienoyl)-glycine (rxn55643)